Organism: Syntrophotalea carbinolica (strain DSM 2380 / NBRC 103641 / GraBd1) (Pelobacter carbinolicus)

Sub-pathway: AMP from ADP
Step 1 of 1: Adenylate kinase, gene adk (Pcar_0722), UniProt Q3A6M6, EC 2.7.4.3
  AMP + ATP = 2 ADP [RHEA:12973]
  Location: Cytoplasm
  Evidence for the pathway: by sequence model

Sub-pathway: AMP from adenine
Step 1 of 1: Adenine phosphoribosyltransferase, gene apt (Pcar_1431), UniProt Q3A4N0, EC 2.4.2.7
  AMP + diphosphate = 5-phospho-alpha-D-ribose 1-diphosphate + adenine [RHEA:16609]
  Location: Cytoplasm
  Function: Catalyzes a salvage reaction resulting in the formation of AMP, that is energically less costly than de novo synthesis.
  Evidence for the pathway: by sequence model

Pathway: AMP biosynthesis via salvage pathway (purine metabolism) in Syntrophotalea carbinolica (strain DSM 2380 / NBRC 103641 / GraBd1) (Pelobacter carbinolicus).
